Phosphatidylinositol signaling system in Sungouiella intermedia (part 1 of 2)
Subsystem of sintGEM, a genome-scale metabolic model of Sungouiella intermedia. It holds 216 reactions and 18 genes.

1. 4PP-IP5 pyrophosphorylation to 4,5-PP2-IP4 (r_0074), EC 2.7.4.21
   4-diphospho-1D-myo-inositol pentakisphosphate + ATP + 2 H+ -> 4,5-bis(diphospho)-1D-myo-inositol tetrakisphosphate + ADP + H2O  (cytoplasm)
   Genes: YDR017C [Seq_2684]
   Evidence: PMID 17412958

2. 5-diphosphoinositol-1,2,3,4,6-pentakisphosphate synthase (r_0083), EC 2.7.4.21
   ATP + H+ + myo-inositol hexakisphosphate -> 5-diphospho-1D-myo-inositol pentakisphosphate + ADP  (cytoplasm)
   Genes: YDR017C [Seq_2684]
   Evidence: PMID 11956213

3. 6PP-IP5 pyrophosphorylation to 5,6-PP2-IP4 (r_0093), EC 2.7.4.21
   6-diphospho-1D-myo-inositol pentakisphosphate + ATP + 2 H+ -> 5,6-bis(diphospho)-1D-myo-inositol tetrakisphosphate + ADP + H2O  (cytoplasm)
   Genes: YDR017C [Seq_2684]
   Evidence: PMID 17412958

4. diphosphoinositol-1,3,4,6-tetrakisphosphate synthase (r_0358), EC 2.7.4.21
   ATP + 5 H+ + myo-inositol 1,3,4,5,6-pentakisphosphate + 2 phosphate -> 5,6-bis(diphospho)-1D-myo-inositol tetrakisphosphate + ADP + 2 H2O  (cytoplasm)
   Genes: YDR017C [Seq_2684]
   Evidence: PMID 11956213

5. myo-inositol 1-phosphatase (r_0757), EC 3.1.3.25
   1D-myo-inositol 1-phosphate + H2O -> myo-inositol + phosphate  (cytoplasm)
   Genes: YHR046C [Seq_2063]
   Evidence: PMID 10844654

6. CDP-diacylglycerol synthase (1-16:0, 2-16:1), ER membrane (r_2432), EC 2.7.7.41
   H+ + phosphatidate (1-16:0, 2-16:1) + CTP <-> diphosphate + CDP-diacylglycerol (1-16:0, 2-16:1)  (endoplasmic reticulum membrane)
   Genes: YBR029C [Seq_2170]
   Evidence: PMID 22345606

7. PI synthase (1-16:0, 2-16:1), ER membrane (r_2454), EC 2.7.8.11
   CDP-diacylglycerol (1-16:0, 2-16:1) + myo-inositol -> H+ + CMP + 1-phosphatidyl-1D-myo-inositol (1-16:0, 2-16:1)  (endoplasmic reticulum membrane)
   Genes: YPR113W [Seq_5358]
   Evidence: PMID 22345606

8. CDP-diacylglycerol synthase (1-16:1, 2-16:1), ER membrane (r_2433), EC 2.7.7.41
   H+ + phosphatidate (1-16:1, 2-16:1) + CTP <-> diphosphate + CDP-diacylglycerol (1-16:1, 2-16:1)  (endoplasmic reticulum membrane)
   Genes: YBR029C [Seq_2170]
   Evidence: PMID 22345606

9. PI synthase (1-16:1, 2-16:1), ER membrane (r_2455), EC 2.7.8.11
   CDP-diacylglycerol (1-16:1, 2-16:1) + myo-inositol -> H+ + CMP + 1-phosphatidyl-1D-myo-inositol (1-16:1, 2-16:1)  (endoplasmic reticulum membrane)
   Genes: YPR113W [Seq_5358]
   Evidence: PMID 22345606

10. CDP-diacylglycerol synthase (1-18:0, 2-16:1), ER membrane (r_2434), EC 2.7.7.41
   H+ + phosphatidate (1-18:0, 2-16:1) + CTP <-> diphosphate + CDP-diacylglycerol (1-18:0, 2-16:1)  (endoplasmic reticulum membrane)
   Genes: YBR029C [Seq_2170]
   Evidence: PMID 22345606

11. PI synthase (1-18:0, 2-16:1), ER membrane (r_2456), EC 2.7.8.11
   CDP-diacylglycerol (1-18:0, 2-16:1) + myo-inositol -> H+ + CMP + 1-phosphatidyl-1D-myo-inositol (1-18:0, 2-16:1)  (endoplasmic reticulum membrane)
   Genes: YPR113W [Seq_5358]
   Evidence: PMID 22345606

12. CDP-diacylglycerol synthase (1-18:1, 2-16:1), ER membrane (r_2435), EC 2.7.7.41
   H+ + phosphatidate (1-18:1, 2-16:1) + CTP <-> diphosphate + CDP-diacylglycerol (1-18:1, 2-16:1)  (endoplasmic reticulum membrane)
   Genes: YBR029C [Seq_2170]
   Evidence: PMID 22345606

13. PI synthase (1-18:1, 2-16:1), ER membrane (r_2457), EC 2.7.8.11
   CDP-diacylglycerol (1-18:1, 2-16:1) + myo-inositol -> H+ + CMP + 1-phosphatidyl-1D-myo-inositol (1-18:1, 2-16:1)  (endoplasmic reticulum membrane)
   Genes: YPR113W [Seq_5358]
   Evidence: PMID 22345606

14. CDP-diacylglycerol synthase (1-16:0, 2-18:1), ER membrane (r_2436), EC 2.7.7.41
   H+ + phosphatidate (1-16:0, 2-18:1) + CTP <-> diphosphate + CDP-diacylglycerol (1-16:0, 2-18:1)  (endoplasmic reticulum membrane)
   Genes: YBR029C [Seq_2170]
   Evidence: PMID 22345606

15. PI synthase (1-16:0, 2-18:1), ER membrane (r_2458), EC 2.7.8.11
   CDP-diacylglycerol (1-16:0, 2-18:1) + myo-inositol -> H+ + CMP + 1-phosphatidyl-1D-myo-inositol (1-16:0, 2-18:1)  (endoplasmic reticulum membrane)
   Genes: YPR113W [Seq_5358]
   Evidence: PMID 22345606

16. CDP-diacylglycerol synthase (1-16:1, 2-18:1), ER membrane (r_2437), EC 2.7.7.41
   H+ + phosphatidate (1-16:1, 2-18:1) + CTP <-> diphosphate + CDP-diacylglycerol (1-16:1, 2-18:1)  (endoplasmic reticulum membrane)
   Genes: YBR029C [Seq_2170]
   Evidence: PMID 22345606

17. PI synthase (1-16:1, 2-18:1), ER membrane (r_2459), EC 2.7.8.11
   CDP-diacylglycerol (1-16:1, 2-18:1) + myo-inositol -> H+ + CMP + 1-phosphatidyl-1D-myo-inositol (1-16:1, 2-18:1)  (endoplasmic reticulum membrane)
   Genes: YPR113W [Seq_5358]
   Evidence: PMID 22345606

18. CDP-diacylglycerol synthase (1-18:0, 2-18:1), ER membrane (r_2438), EC 2.7.7.41
   H+ + phosphatidate (1-18:0, 2-18:1) + CTP <-> diphosphate + CDP-diacylglycerol (1-18:0, 2-18:1)  (endoplasmic reticulum membrane)
   Genes: YBR029C [Seq_2170]
   Evidence: PMID 22345606

19. PI synthase (1-18:0, 2-18:1), ER membrane (r_2460), EC 2.7.8.11
   CDP-diacylglycerol (1-18:0, 2-18:1) + myo-inositol -> H+ + CMP + 1-phosphatidyl-1D-myo-inositol (1-18:0, 2-18:1)  (endoplasmic reticulum membrane)
   Genes: YPR113W [Seq_5358]
   Evidence: PMID 22345606

20. CDP-diacylglycerol synthase (1-18:1, 2-18:1), ER membrane (r_2439), EC 2.7.7.41
   H+ + phosphatidate (1-18:1, 2-18:1) + CTP <-> diphosphate + CDP-diacylglycerol (1-18:1, 2-18:1)  (endoplasmic reticulum membrane)
   Genes: YBR029C [Seq_2170]
   Evidence: PMID 22345606

21. PI synthase (1-18:1, 2-18:1), ER membrane (r_2461), EC 2.7.8.11
   CDP-diacylglycerol (1-18:1, 2-18:1) + myo-inositol -> H+ + CMP + 1-phosphatidyl-1D-myo-inositol (1-18:1, 2-18:1)  (endoplasmic reticulum membrane)
   Genes: YPR113W [Seq_5358]
   Evidence: PMID 22345606

22. CDP-diacylglycerol synthase (1-16:0, 2-16:1), mitochondrial membrane (r_2440), EC 2.7.7.41
   phosphatidate (1-16:0, 2-16:1) + CTP + H+ <-> diphosphate + CDP-diacylglycerol (1-16:0, 2-16:1)  (mitochondrial membrane)
   Genes: YBR029C [Seq_2170]
   Evidence: PMID 22345606

23. CDP-diacylglycerol synthase (1-16:1, 2-16:1), mitochondrial membrane (r_2441), EC 2.7.7.41
   CTP + H+ + phosphatidate (1-16:1, 2-16:1) <-> diphosphate + CDP-diacylglycerol (1-16:1, 2-16:1)  (mitochondrial membrane)
   Genes: YBR029C [Seq_2170]
   Evidence: PMID 22345606

24. CDP-diacylglycerol synthase (1-18:0, 2-16:1), mitochondrial membrane (r_2442), EC 2.7.7.41
   CTP + H+ + phosphatidate (1-18:0, 2-16:1) <-> diphosphate + CDP-diacylglycerol (1-18:0, 2-16:1)  (mitochondrial membrane)
   Genes: YBR029C [Seq_2170]
   Evidence: PMID 22345606

25. CDP-diacylglycerol synthase (1-18:1, 2-16:1), mitochondrial membrane (r_2443), EC 2.7.7.41
   CTP + H+ + phosphatidate (1-18:1, 2-16:1) <-> diphosphate + CDP-diacylglycerol (1-18:1, 2-16:1)  (mitochondrial membrane)
   Genes: YBR029C [Seq_2170]
   Evidence: PMID 22345606

26. CDP-diacylglycerol synthase (1-16:0, 2-18:1), mitochondrial membrane (r_2444), EC 2.7.7.41
   CTP + H+ + phosphatidate (1-16:0, 2-18:1) <-> diphosphate + CDP-diacylglycerol (1-16:0, 2-18:1)  (mitochondrial membrane)
   Genes: YBR029C [Seq_2170]
   Evidence: PMID 22345606

27. CDP-diacylglycerol synthase (1-16:1, 2-18:1), mitochondrial membrane (r_2445), EC 2.7.7.41
   CTP + H+ + phosphatidate (1-16:1, 2-18:1) <-> diphosphate + CDP-diacylglycerol (1-16:1, 2-18:1)  (mitochondrial membrane)
   Genes: YBR029C [Seq_2170]
   Evidence: PMID 22345606

28. phosphatidylinositol 4-kinase (1-16:0, 2-16:1), vacuolar membrane (r_2828), EC 2.7.1.67
   1-phosphatidyl-1D-myo-inositol (1-16:0, 2-16:1) + ATP -> H+ + ADP + 1-phosphatidyl-1D-myo-inositol 4-phosphate (1-16:0, 2-16:1)  (vacuolar membrane)
   Genes: YJL100W [Seq_744]
   Evidence: PMID 22345606

29. phosphatidylinositol 4-kinase (1-16:1, 2-16:1), vacuolar membrane (r_2829), EC 2.7.1.67
   ATP + 1-phosphatidyl-1D-myo-inositol (1-16:1, 2-16:1) -> H+ + ADP + 1-phosphatidyl-1D-myo-inositol 4-phosphate (1-16:1, 2-16:1)  (vacuolar membrane)
   Genes: YJL100W [Seq_744]
   Evidence: PMID 22345606

30. phosphatidylinositol 4-kinase (1-18:0, 2-16:1), vacuolar membrane (r_2830), EC 2.7.1.67
   ATP + 1-phosphatidyl-1D-myo-inositol (1-18:0, 2-16:1) -> H+ + ADP + 1-phosphatidyl-1D-myo-inositol 4-phosphate (1-18:0, 2-16:1)  (vacuolar membrane)
   Genes: YJL100W [Seq_744]
   Evidence: PMID 22345606

31. phosphatidylinositol 4-kinase (1-18:1, 2-16:1), vacuolar membrane (r_2831), EC 2.7.1.67
   ATP + 1-phosphatidyl-1D-myo-inositol (1-18:1, 2-16:1) -> H+ + ADP + 1-phosphatidyl-1D-myo-inositol 4-phosphate (1-18:1, 2-16:1)  (vacuolar membrane)
   Genes: YJL100W [Seq_744]
   Evidence: PMID 22345606

32. phosphatidylinositol 4-kinase (1-16:0, 2-18:1), vacuolar membrane (r_2832), EC 2.7.1.67
   ATP + 1-phosphatidyl-1D-myo-inositol (1-16:0, 2-18:1) -> H+ + ADP + 1-phosphatidyl-1D-myo-inositol 4-phosphate (1-16:0, 2-18:1)  (vacuolar membrane)
   Genes: YJL100W [Seq_744]
   Evidence: PMID 22345606

33. phosphatidylinositol 4-kinase (1-16:1, 2-18:1), vacuolar membrane (r_2833), EC 2.7.1.67
   ATP + 1-phosphatidyl-1D-myo-inositol (1-16:1, 2-18:1) -> H+ + ADP + 1-phosphatidyl-1D-myo-inositol 4-phosphate (1-16:1, 2-18:1)  (vacuolar membrane)
   Genes: YJL100W [Seq_744]
   Evidence: PMID 22345606

34. phosphatidylinositol 4-kinase (1-18:0, 2-18:1), vacuolar membrane (r_2834), EC 2.7.1.67
   ATP + 1-phosphatidyl-1D-myo-inositol (1-18:0, 2-18:1) -> H+ + ADP + 1-phosphatidyl-1D-myo-inositol 4-phosphate (1-18:0, 2-18:1)  (vacuolar membrane)
   Genes: YJL100W [Seq_744]
   Evidence: PMID 22345606

35. phosphatidylinositol 4-kinase (1-18:1, 2-18:1), vacuolar membrane (r_2835), EC 2.7.1.67
   ATP + 1-phosphatidyl-1D-myo-inositol (1-18:1, 2-18:1) -> H+ + ADP + 1-phosphatidyl-1D-myo-inositol 4-phosphate (1-18:1, 2-18:1)  (vacuolar membrane)
   Genes: YJL100W [Seq_744]
   Evidence: PMID 22345606

36. phosphatidylinositol 4-kinase (1-16:0, 2-16:1), nucleus (r_2844), EC 2.7.1.67
   ATP + 1-phosphatidyl-1D-myo-inositol (1-16:0, 2-16:1) -> ADP + H+ + 1-phosphatidyl-1D-myo-inositol 4-phosphate (1-16:0, 2-16:1)  (nucleus)
   Genes: YNL267W [Seq_5533]
   Evidence: PMID 22345606

37. PI 4-P 5-kinase (1-16:0, 2-16:1), nucleus (r_2860), EC 2.7.1.68
   ATP + 1-phosphatidyl-1D-myo-inositol 4-phosphate (1-16:0, 2-16:1) -> ADP + H+ + 1-phosphatidyl-1D-myo-inositol 4,5-bisphosphate (1-16:0, 2-16:1)  (nucleus)
   Genes: YDR208W [Seq_2209]
   Evidence: PMID 22345606

38. PI 4,5-P2 phospholipase C (1-16:0, 2-16:1), nucleus (r_3090), EC 3.1.4.11
   H2O + 1-phosphatidyl-1D-myo-inositol 4,5-bisphosphate (1-16:0, 2-16:1) -> 1D-myo-inositol 1,4,5-trisphosphate + H+ + diglyceride (1-16:0, 2-16:1)  (nucleus)
   Genes: YPL268W [Seq_4445]
   Evidence: PMID 17382260

39. inositol-1,4,5-triphosphate 6-kinase, nucleus (r_0574), EC 2.7.1.151
   1D-myo-inositol 1,4,5-trisphosphate + ATP + H+ -> 1D-myo-inositol 1,4,5,6-tetrakisphosphate + ADP  (nucleus)
   Genes: YDR173C [Seq_5073]
   Evidence: PMID 11956213

40. inositol-1,4,5,6- tetrakisphosphate 3-kinase, nucleus (r_0573), EC 2.7.1.151
   1D-myo-inositol 1,4,5,6-tetrakisphosphate + ATP + H+ -> ADP + myo-inositol 1,3,4,5,6-pentakisphosphate  (nucleus)
   Genes: YDR173C [Seq_5073]
   Evidence: PMID 11956213

41. inositol-1,3,4,5,6-pentakisphosphate 2-kinase (r_0571), EC 2.7.1.158
   ATP + H+ + myo-inositol 1,3,4,5,6-pentakisphosphate -> ADP + myo-inositol hexakisphosphate  (nucleus)
   Genes: YDR315C [Seq_559]
   Evidence: PMID 10960485

42. inositol-1,4,5-trisphosphate 3-kinase, nucleus (r_0575), EC 2.7.1.151
   1D-myo-inositol 1,4,5-trisphosphate + ATP + H+ -> 1D-myo-inositol 1,3,4,5-tetrakisphosphate + ADP  (nucleus)
   Genes: YDR173C [Seq_5073]
   Evidence: PMID 11956213

43. inositol-1,3,4,5-triphosphate 6-kinase, nucleus (r_0572), EC 2.7.1.151
   1D-myo-inositol 1,3,4,5-tetrakisphosphate + ATP + H+ -> ADP + myo-inositol 1,3,4,5,6-pentakisphosphate  (nucleus)
   Genes: YDR173C [Seq_5073]
   Evidence: PMID 11956213

44. phosphatidylinositol 4-kinase (1-16:1, 2-16:1), nucleus (r_2845), EC 2.7.1.67
   ATP + 1-phosphatidyl-1D-myo-inositol (1-16:1, 2-16:1) -> ADP + H+ + 1-phosphatidyl-1D-myo-inositol 4-phosphate (1-16:1, 2-16:1)  (nucleus)
   Genes: YNL267W [Seq_5533]
   Evidence: PMID 22345606

45. PI 4-P 5-kinase (1-16:1, 2-16:1), nucleus (r_2861), EC 2.7.1.68
   ATP + 1-phosphatidyl-1D-myo-inositol 4-phosphate (1-16:1, 2-16:1) -> ADP + H+ + 1-phosphatidyl-1D-myo-inositol 4,5-bisphosphate (1-16:1, 2-16:1)  (nucleus)
   Genes: YDR208W [Seq_2209]
   Evidence: PMID 22345606

46. PI 4,5-P2 phospholipase C (1-16:1, 2-16:1), nucleus (r_3091), EC 3.1.4.11
   H2O + 1-phosphatidyl-1D-myo-inositol 4,5-bisphosphate (1-16:1, 2-16:1) -> 1D-myo-inositol 1,4,5-trisphosphate + H+ + diglyceride (1-16:1, 2-16:1)  (nucleus)
   Genes: YPL268W [Seq_4445]
   Evidence: PMID 17382260

47. phosphatidylinositol 4-kinase (1-18:0, 2-16:1), nucleus (r_2846), EC 2.7.1.67
   ATP + 1-phosphatidyl-1D-myo-inositol (1-18:0, 2-16:1) -> ADP + H+ + 1-phosphatidyl-1D-myo-inositol 4-phosphate (1-18:0, 2-16:1)  (nucleus)
   Genes: YNL267W [Seq_5533]
   Evidence: PMID 22345606

48. PI 4-P 5-kinase (1-18:0, 2-16:1), nucleus (r_2862), EC 2.7.1.68
   ATP + 1-phosphatidyl-1D-myo-inositol 4-phosphate (1-18:0, 2-16:1) -> ADP + H+ + 1-phosphatidyl-1D-myo-inositol 4,5-bisphosphate (1-18:0, 2-16:1)  (nucleus)
   Genes: YDR208W [Seq_2209]
   Evidence: PMID 22345606

49. PI 4,5-P2 phospholipase C (1-18:0, 2-16:1), nucleus (r_3092), EC 3.1.4.11
   H2O + 1-phosphatidyl-1D-myo-inositol 4,5-bisphosphate (1-18:0, 2-16:1) -> 1D-myo-inositol 1,4,5-trisphosphate + H+ + diglyceride (1-18:0, 2-16:1)  (nucleus)
   Genes: YPL268W [Seq_4445]
   Evidence: PMID 17382260

50. phosphatidylinositol 4-kinase (1-18:1, 2-16:1), nucleus (r_2847), EC 2.7.1.67
   ATP + 1-phosphatidyl-1D-myo-inositol (1-18:1, 2-16:1) -> ADP + H+ + 1-phosphatidyl-1D-myo-inositol 4-phosphate (1-18:1, 2-16:1)  (nucleus)
   Genes: YNL267W [Seq_5533]
   Evidence: PMID 22345606

51. PI 4-P 5-kinase (1-18:1, 2-16:1), nucleus (r_2863), EC 2.7.1.68
   ATP + 1-phosphatidyl-1D-myo-inositol 4-phosphate (1-18:1, 2-16:1) -> ADP + H+ + 1-phosphatidyl-1D-myo-inositol 4,5-bisphosphate (1-18:1, 2-16:1)  (nucleus)
   Genes: YDR208W [Seq_2209]
   Evidence: PMID 22345606

52. PI 4,5-P2 phospholipase C (1-18:1, 2-16:1), nucleus (r_3093), EC 3.1.4.11
   H2O + 1-phosphatidyl-1D-myo-inositol 4,5-bisphosphate (1-18:1, 2-16:1) -> 1D-myo-inositol 1,4,5-trisphosphate + H+ + diglyceride (1-18:1, 2-16:1)  (nucleus)
   Genes: YPL268W [Seq_4445]
   Evidence: PMID 17382260

53. phosphatidylinositol 4-kinase (1-16:0, 2-18:1), nucleus (r_2848), EC 2.7.1.67
   ATP + 1-phosphatidyl-1D-myo-inositol (1-16:0, 2-18:1) -> ADP + H+ + 1-phosphatidyl-1D-myo-inositol 4-phosphate (1-16:0, 2-18:1)  (nucleus)
   Genes: YNL267W [Seq_5533]
   Evidence: PMID 22345606

54. PI 4-P 5-kinase (1-16:0, 2-18:1), nucleus (r_2864), EC 2.7.1.68
   ATP + 1-phosphatidyl-1D-myo-inositol 4-phosphate (1-16:0, 2-18:1) -> ADP + H+ + 1-phosphatidyl-1D-myo-inositol 4,5-bisphosphate (1-16:0, 2-18:1)  (nucleus)
   Genes: YDR208W [Seq_2209]
   Evidence: PMID 22345606

55. PI 4,5-P2 phospholipase C (1-16:0, 2-18:1), nucleus (r_3094), EC 3.1.4.11
   H2O + 1-phosphatidyl-1D-myo-inositol 4,5-bisphosphate (1-16:0, 2-18:1) -> 1D-myo-inositol 1,4,5-trisphosphate + H+ + diglyceride (1-16:0, 2-18:1)  (nucleus)
   Genes: YPL268W [Seq_4445]
   Evidence: PMID 17382260

56. phosphatidylinositol 4-kinase (1-16:1, 2-18:1), nucleus (r_2849), EC 2.7.1.67
   ATP + 1-phosphatidyl-1D-myo-inositol (1-16:1, 2-18:1) -> ADP + H+ + 1-phosphatidyl-1D-myo-inositol 4-phosphate (1-16:1, 2-18:1)  (nucleus)
   Genes: YNL267W [Seq_5533]
   Evidence: PMID 22345606

57. PI 4-P 5-kinase (1-16:1, 2-18:1), nucleus (r_2865), EC 2.7.1.68
   ATP + 1-phosphatidyl-1D-myo-inositol 4-phosphate (1-16:1, 2-18:1) -> ADP + H+ + 1-phosphatidyl-1D-myo-inositol 4,5-bisphosphate (1-16:1, 2-18:1)  (nucleus)
   Genes: YDR208W [Seq_2209]
   Evidence: PMID 22345606

58. PI 4,5-P2 phospholipase C (1-16:1, 2-18:1), nucleus (r_3095), EC 3.1.4.11
   H2O + 1-phosphatidyl-1D-myo-inositol 4,5-bisphosphate (1-16:1, 2-18:1) -> 1D-myo-inositol 1,4,5-trisphosphate + H+ + diglyceride (1-16:1, 2-18:1)  (nucleus)
   Genes: YPL268W [Seq_4445]
   Evidence: PMID 17382260

59. phosphatidylinositol 4-kinase (1-18:0, 2-18:1), nucleus (r_2850), EC 2.7.1.67
   ATP + 1-phosphatidyl-1D-myo-inositol (1-18:0, 2-18:1) -> ADP + H+ + 1-phosphatidyl-1D-myo-inositol 4-phosphate (1-18:0, 2-18:1)  (nucleus)
   Genes: YNL267W [Seq_5533]
   Evidence: PMID 22345606

60. PI 4-P 5-kinase (1-18:0, 2-18:1), nucleus (r_2866), EC 2.7.1.68
   ATP + 1-phosphatidyl-1D-myo-inositol 4-phosphate (1-18:0, 2-18:1) -> ADP + H+ + 1-phosphatidyl-1D-myo-inositol 4,5-bisphosphate (1-18:0, 2-18:1)  (nucleus)
   Genes: YDR208W [Seq_2209]
   Evidence: PMID 22345606

61. PI 4,5-P2 phospholipase C (1-18:0, 2-18:1), nucleus (r_3096), EC 3.1.4.11
   H2O + 1-phosphatidyl-1D-myo-inositol 4,5-bisphosphate (1-18:0, 2-18:1) -> 1D-myo-inositol 1,4,5-trisphosphate + H+ + diglyceride (1-18:0, 2-18:1)  (nucleus)
   Genes: YPL268W [Seq_4445]
   Evidence: PMID 17382260

62. phosphatidylinositol 4-kinase (1-18:1, 2-18:1), nucleus (r_2851), EC 2.7.1.67
   ATP + 1-phosphatidyl-1D-myo-inositol (1-18:1, 2-18:1) -> ADP + H+ + 1-phosphatidyl-1D-myo-inositol 4-phosphate (1-18:1, 2-18:1)  (nucleus)
   Genes: YNL267W [Seq_5533]
   Evidence: PMID 22345606

63. PI 4-P 5-kinase (1-18:1, 2-18:1), nucleus (r_2867), EC 2.7.1.68
   ATP + 1-phosphatidyl-1D-myo-inositol 4-phosphate (1-18:1, 2-18:1) -> ADP + H+ + 1-phosphatidyl-1D-myo-inositol 4,5-bisphosphate (1-18:1, 2-18:1)  (nucleus)
   Genes: YDR208W [Seq_2209]
   Evidence: PMID 22345606

64. PI 4,5-P2 phospholipase C (1-18:1, 2-18:1), nucleus (r_3097), EC 3.1.4.11
   H2O + 1-phosphatidyl-1D-myo-inositol 4,5-bisphosphate (1-18:1, 2-18:1) -> 1D-myo-inositol 1,4,5-trisphosphate + H+ + diglyceride (1-18:1, 2-18:1)  (nucleus)
   Genes: YPL268W [Seq_4445]
   Evidence: PMID 17382260

65. phosphatidylinositol 3-kinase (1-16:0, 2-16:1), vacuolar membrane (r_2852), EC 2.7.1.137, 2.7.11.1
   1-phosphatidyl-1D-myo-inositol (1-16:0, 2-16:1) + ATP -> H+ + ADP + 1-phosphatidyl-1D-myo-inositol 3-phosphate (1-16:0, 2-16:1)  (vacuolar membrane)
   Genes: YBR097W [Seq_3305] and YLR240W [Seq_48]
   Evidence: PMID 22345606

66. PI 3-P 5-kinase (1-16:0, 2-16:1), vacuolar membrane (r_2876), EC 2.7.1.150
   ATP + 1-phosphatidyl-1D-myo-inositol 3-phosphate (1-16:0, 2-16:1) -> H+ + ADP + 1-phosphatidyl-1D-myo-inositol 3,5-bisphosphate (1-16:0, 2-16:1)  (vacuolar membrane)
   Genes: YFR019W [Seq_1017]
   Evidence: PMID 22345606

67. phosphatidylinositol 3-kinase (1-16:1, 2-16:1), vacuolar membrane (r_2853), EC 2.7.1.137, 2.7.11.1
   ATP + 1-phosphatidyl-1D-myo-inositol (1-16:1, 2-16:1) -> H+ + ADP + 1-phosphatidyl-1D-myo-inositol 3-phosphate (1-16:1, 2-16:1)  (vacuolar membrane)
   Genes: YBR097W [Seq_3305] and YLR240W [Seq_48]
   Evidence: PMID 22345606

68. PI 3-P 5-kinase (1-16:1, 2-16:1), vacuolar membrane (r_2877), EC 2.7.1.150
   ATP + 1-phosphatidyl-1D-myo-inositol 3-phosphate (1-16:1, 2-16:1) -> H+ + ADP + 1-phosphatidyl-1D-myo-inositol 3,5-bisphosphate (1-16:1, 2-16:1)  (vacuolar membrane)
   Genes: YFR019W [Seq_1017]
   Evidence: PMID 22345606

69. phosphatidylinositol 3-kinase (1-18:0, 2-16:1), vacuolar membrane (r_2854), EC 2.7.1.137, 2.7.11.1
   ATP + 1-phosphatidyl-1D-myo-inositol (1-18:0, 2-16:1) -> H+ + ADP + 1-phosphatidyl-1D-myo-inositol 3-phosphate (1-18:0, 2-16:1)  (vacuolar membrane)
   Genes: YBR097W [Seq_3305] and YLR240W [Seq_48]
   Evidence: PMID 22345606

70. PI 3-P 5-kinase (1-18:0, 2-16:1), vacuolar membrane (r_2878), EC 2.7.1.150
   ATP + 1-phosphatidyl-1D-myo-inositol 3-phosphate (1-18:0, 2-16:1) -> H+ + ADP + 1-phosphatidyl-1D-myo-inositol 3,5-bisphosphate (1-18:0, 2-16:1)  (vacuolar membrane)
   Genes: YFR019W [Seq_1017]
   Evidence: PMID 22345606

71. phosphatidylinositol 3-kinase (1-18:1, 2-16:1), vacuolar membrane (r_2855), EC 2.7.1.137, 2.7.11.1
   ATP + 1-phosphatidyl-1D-myo-inositol (1-18:1, 2-16:1) -> H+ + ADP + 1-phosphatidyl-1D-myo-inositol 3-phosphate (1-18:1, 2-16:1)  (vacuolar membrane)
   Genes: YBR097W [Seq_3305] and YLR240W [Seq_48]
   Evidence: PMID 22345606

72. PI 3-P 5-kinase (1-18:1, 2-16:1), vacuolar membrane (r_2879), EC 2.7.1.150
   ATP + 1-phosphatidyl-1D-myo-inositol 3-phosphate (1-18:1, 2-16:1) -> H+ + ADP + 1-phosphatidyl-1D-myo-inositol 3,5-bisphosphate (1-18:1, 2-16:1)  (vacuolar membrane)
   Genes: YFR019W [Seq_1017]
   Evidence: PMID 22345606

73. phosphatidylinositol 3-kinase (1-16:0, 2-18:1), vacuolar membrane (r_2856), EC 2.7.1.137, 2.7.11.1
   ATP + 1-phosphatidyl-1D-myo-inositol (1-16:0, 2-18:1) -> H+ + ADP + 1-phosphatidyl-1D-myo-inositol 3-phosphate (1-16:0, 2-18:1)  (vacuolar membrane)
   Genes: YBR097W [Seq_3305] and YLR240W [Seq_48]
   Evidence: PMID 22345606

74. PI 3-P 5-kinase (1-16:0, 2-18:1), vacuolar membrane (r_2880), EC 2.7.1.150
   ATP + 1-phosphatidyl-1D-myo-inositol 3-phosphate (1-16:0, 2-18:1) -> H+ + ADP + 1-phosphatidyl-1D-myo-inositol 3,5-bisphosphate (1-16:0, 2-18:1)  (vacuolar membrane)
   Genes: YFR019W [Seq_1017]
   Evidence: PMID 22345606

75. phosphatidylinositol 3-kinase (1-16:1, 2-18:1), vacuolar membrane (r_2857), EC 2.7.1.137, 2.7.11.1
   ATP + 1-phosphatidyl-1D-myo-inositol (1-16:1, 2-18:1) -> H+ + ADP + 1-phosphatidyl-1D-myo-inositol 3-phosphate (1-16:1, 2-18:1)  (vacuolar membrane)
   Genes: YBR097W [Seq_3305] and YLR240W [Seq_48]
   Evidence: PMID 22345606

76. PI 3-P 5-kinase (1-16:1, 2-18:1), vacuolar membrane (r_2881), EC 2.7.1.150
   ATP + 1-phosphatidyl-1D-myo-inositol 3-phosphate (1-16:1, 2-18:1) -> H+ + ADP + 1-phosphatidyl-1D-myo-inositol 3,5-bisphosphate (1-16:1, 2-18:1)  (vacuolar membrane)
   Genes: YFR019W [Seq_1017]
   Evidence: PMID 22345606

77. phosphatidylinositol 3-kinase (1-18:0, 2-18:1), vacuolar membrane (r_2858), EC 2.7.1.137, 2.7.11.1
   ATP + 1-phosphatidyl-1D-myo-inositol (1-18:0, 2-18:1) -> H+ + ADP + 1-phosphatidyl-1D-myo-inositol 3-phosphate (1-18:0, 2-18:1)  (vacuolar membrane)
   Genes: YBR097W [Seq_3305] and YLR240W [Seq_48]
   Evidence: PMID 22345606

78. PI 3-P 5-kinase (1-18:0, 2-18:1), vacuolar membrane (r_2882), EC 2.7.1.150
   ATP + 1-phosphatidyl-1D-myo-inositol 3-phosphate (1-18:0, 2-18:1) -> H+ + ADP + 1-phosphatidyl-1D-myo-inositol 3,5-bisphosphate (1-18:0, 2-18:1)  (vacuolar membrane)
   Genes: YFR019W [Seq_1017]
   Evidence: PMID 22345606

79. phosphatidylinositol 3-kinase (1-18:1, 2-18:1), vacuolar membrane (r_2859), EC 2.7.1.137, 2.7.11.1
   ATP + 1-phosphatidyl-1D-myo-inositol (1-18:1, 2-18:1) -> H+ + ADP + 1-phosphatidyl-1D-myo-inositol 3-phosphate (1-18:1, 2-18:1)  (vacuolar membrane)
   Genes: YBR097W [Seq_3305] and YLR240W [Seq_48]
   Evidence: PMID 22345606

80. PI 3-P 5-kinase (1-18:1, 2-18:1), vacuolar membrane (r_2883), EC 2.7.1.150
   ATP + 1-phosphatidyl-1D-myo-inositol 3-phosphate (1-18:1, 2-18:1) -> H+ + ADP + 1-phosphatidyl-1D-myo-inositol 3,5-bisphosphate (1-18:1, 2-18:1)  (vacuolar membrane)
   Genes: YFR019W [Seq_1017]
   Evidence: PMID 22345606

81. PI 4,5-P2 phospholipase C (1-16:0, 2-16:1), cytoplasm (r_3082), EC 3.1.4.11
   H2O + 1-phosphatidyl-1D-myo-inositol 4,5-bisphosphate (1-16:0, 2-16:1) -> H+ + diglyceride (1-16:0, 2-16:1) + 1D-myo-inositol 1,4,5-trisphosphate  (cytoplasm)
   Genes: YPL268W [Seq_4445]
   Evidence: PMID 17382260

82. PI 4,5-P2 phospholipase C (1-16:1, 2-16:1), cytoplasm (r_3083), EC 3.1.4.11
   H2O + 1-phosphatidyl-1D-myo-inositol 4,5-bisphosphate (1-16:1, 2-16:1) -> H+ + 1D-myo-inositol 1,4,5-trisphosphate + diglyceride (1-16:1, 2-16:1)  (cytoplasm)
   Genes: YPL268W [Seq_4445]
   Evidence: PMID 17382260

83. PI 4,5-P2 phospholipase C (1-18:0, 2-16:1), cytoplasm (r_3084), EC 3.1.4.11
   H2O + 1-phosphatidyl-1D-myo-inositol 4,5-bisphosphate (1-18:0, 2-16:1) -> H+ + 1D-myo-inositol 1,4,5-trisphosphate + diglyceride (1-18:0, 2-16:1)  (cytoplasm)
   Genes: YPL268W [Seq_4445]
   Evidence: PMID 17382260

84. PI 4,5-P2 phospholipase C (1-18:1, 2-16:1), cytoplasm (r_3085), EC 3.1.4.11
   H2O + 1-phosphatidyl-1D-myo-inositol 4,5-bisphosphate (1-18:1, 2-16:1) -> H+ + 1D-myo-inositol 1,4,5-trisphosphate + diglyceride (1-18:1, 2-16:1)  (cytoplasm)
   Genes: YPL268W [Seq_4445]
   Evidence: PMID 17382260

85. PI 4,5-P2 phospholipase C (1-16:0, 2-18:1), cytoplasm (r_3086), EC 3.1.4.11
   H2O + 1-phosphatidyl-1D-myo-inositol 4,5-bisphosphate (1-16:0, 2-18:1) -> H+ + 1D-myo-inositol 1,4,5-trisphosphate + diglyceride (1-16:0, 2-18:1)  (cytoplasm)
   Genes: YPL268W [Seq_4445]
   Evidence: PMID 17382260

86. PI 4,5-P2 phospholipase C (1-16:1, 2-18:1), cytoplasm (r_3087), EC 3.1.4.11
   H2O + 1-phosphatidyl-1D-myo-inositol 4,5-bisphosphate (1-16:1, 2-18:1) -> H+ + 1D-myo-inositol 1,4,5-trisphosphate + diglyceride (1-16:1, 2-18:1)  (cytoplasm)
   Genes: YPL268W [Seq_4445]
   Evidence: PMID 17382260

87. PI 4,5-P2 phospholipase C (1-18:0, 2-18:1), cytoplasm (r_3088), EC 3.1.4.11
   H2O + 1-phosphatidyl-1D-myo-inositol 4,5-bisphosphate (1-18:0, 2-18:1) -> H+ + 1D-myo-inositol 1,4,5-trisphosphate + diglyceride (1-18:0, 2-18:1)  (cytoplasm)
   Genes: YPL268W [Seq_4445]
   Evidence: PMID 17382260

88. PI 4,5-P2 phospholipase C (1-18:1, 2-18:1), cytoplasm (r_3089), EC 3.1.4.11
   H2O + 1-phosphatidyl-1D-myo-inositol 4,5-bisphosphate (1-18:1, 2-18:1) -> H+ + 1D-myo-inositol 1,4,5-trisphosphate + diglyceride (1-18:1, 2-18:1)  (cytoplasm)
   Genes: YPL268W [Seq_4445]
   Evidence: PMID 17382260

89. PI 3-P phosphatase (1-16:0, 2-16:1), ER membrane (r_3128), EC 3.1.3.-
   H2O + 1-phosphatidyl-1D-myo-inositol 3-phosphate (1-16:0, 2-16:1) -> phosphate + 1-phosphatidyl-1D-myo-inositol (1-16:0, 2-16:1)  (endoplasmic reticulum membrane)
   Genes: YKL212W [Seq_4857]
   Evidence: PMID 22345606

90. PI 3-P phosphatase (1-16:1, 2-16:1), ER membrane (r_3129), EC 3.1.3.-
   H2O + 1-phosphatidyl-1D-myo-inositol 3-phosphate (1-16:1, 2-16:1) -> phosphate + 1-phosphatidyl-1D-myo-inositol (1-16:1, 2-16:1)  (endoplasmic reticulum membrane)
   Genes: YKL212W [Seq_4857]
   Evidence: PMID 22345606

91. PI 3-P phosphatase (1-18:0, 2-16:1), ER membrane (r_3130), EC 3.1.3.-
   H2O + 1-phosphatidyl-1D-myo-inositol 3-phosphate (1-18:0, 2-16:1) -> phosphate + 1-phosphatidyl-1D-myo-inositol (1-18:0, 2-16:1)  (endoplasmic reticulum membrane)
   Genes: YKL212W [Seq_4857]
   Evidence: PMID 22345606

92. PI 3-P phosphatase (1-18:1, 2-16:1), ER membrane (r_3131), EC 3.1.3.-
   H2O + 1-phosphatidyl-1D-myo-inositol 3-phosphate (1-18:1, 2-16:1) -> phosphate + 1-phosphatidyl-1D-myo-inositol (1-18:1, 2-16:1)  (endoplasmic reticulum membrane)
   Genes: YKL212W [Seq_4857]
   Evidence: PMID 22345606

93. PI 3-P phosphatase (1-16:0, 2-18:1), ER membrane (r_3132), EC 3.1.3.-
   H2O + 1-phosphatidyl-1D-myo-inositol 3-phosphate (1-16:0, 2-18:1) -> phosphate + 1-phosphatidyl-1D-myo-inositol (1-16:0, 2-18:1)  (endoplasmic reticulum membrane)
   Genes: YKL212W [Seq_4857]
   Evidence: PMID 22345606

94. PI 3-P phosphatase (1-16:1, 2-18:1), ER membrane (r_3133), EC 3.1.3.-
   H2O + 1-phosphatidyl-1D-myo-inositol 3-phosphate (1-16:1, 2-18:1) -> phosphate + 1-phosphatidyl-1D-myo-inositol (1-16:1, 2-18:1)  (endoplasmic reticulum membrane)
   Genes: YKL212W [Seq_4857]
   Evidence: PMID 22345606

95. PI 3-P phosphatase (1-18:0, 2-18:1), ER membrane (r_3134), EC 3.1.3.-
   H2O + 1-phosphatidyl-1D-myo-inositol 3-phosphate (1-18:0, 2-18:1) -> phosphate + 1-phosphatidyl-1D-myo-inositol (1-18:0, 2-18:1)  (endoplasmic reticulum membrane)
   Genes: YKL212W [Seq_4857]
   Evidence: PMID 22345606

96. PI 3-P phosphatase (1-18:1, 2-18:1), ER membrane (r_3135), EC 3.1.3.-
   H2O + 1-phosphatidyl-1D-myo-inositol 3-phosphate (1-18:1, 2-18:1) -> phosphate + 1-phosphatidyl-1D-myo-inositol (1-18:1, 2-18:1)  (endoplasmic reticulum membrane)
   Genes: YKL212W [Seq_4857]
   Evidence: PMID 22345606

97. PI 3-P phosphatase (1-16:0, 2-16:1), Golgi membrane (r_3136), EC 3.1.3.-
   H2O + 1-phosphatidyl-1D-myo-inositol 3-phosphate (1-16:0, 2-16:1) -> phosphate + 1-phosphatidyl-1D-myo-inositol (1-16:0, 2-16:1)  (Golgi membrane)
   Genes: YKL212W [Seq_4857]
   Evidence: PMID 22345606

98. phosphatidylinositol 4-kinase (1-16:0, 2-16:1), Golgi membrane (r_2836), EC 2.7.1.67
   1-phosphatidyl-1D-myo-inositol (1-16:0, 2-16:1) + ATP -> H+ + ADP + 1-phosphatidyl-1D-myo-inositol 4-phosphate (1-16:0, 2-16:1)  (Golgi membrane)
   Genes: YDR373W [Seq_1097] and YNL267W [Seq_5533]
   Evidence: PMID 22345606

99. PI 4-P phosphatase (1-16:0, 2-16:1), Golgi membrane (r_3168), EC 3.1.3.-
   H2O + 1-phosphatidyl-1D-myo-inositol 4-phosphate (1-16:0, 2-16:1) -> phosphate + 1-phosphatidyl-1D-myo-inositol (1-16:0, 2-16:1)  (Golgi membrane)
   Genes: YKL212W [Seq_4857]
   Evidence: PMID 22345606

100. PI 3-P phosphatase (1-16:1, 2-16:1), Golgi membrane (r_3137), EC 3.1.3.-
   H2O + 1-phosphatidyl-1D-myo-inositol 3-phosphate (1-16:1, 2-16:1) -> phosphate + 1-phosphatidyl-1D-myo-inositol (1-16:1, 2-16:1)  (Golgi membrane)
   Genes: YKL212W [Seq_4857]
   Evidence: PMID 22345606

101. phosphatidylinositol 4-kinase (1-16:1, 2-16:1), Golgi membrane (r_2837), EC 2.7.1.67
   ATP + 1-phosphatidyl-1D-myo-inositol (1-16:1, 2-16:1) -> H+ + ADP + 1-phosphatidyl-1D-myo-inositol 4-phosphate (1-16:1, 2-16:1)  (Golgi membrane)
   Genes: YDR373W [Seq_1097] and YNL267W [Seq_5533]
   Evidence: PMID 22345606

102. PI 4-P phosphatase (1-16:1, 2-16:1), Golgi membrane (r_3169), EC 3.1.3.-
   H2O + 1-phosphatidyl-1D-myo-inositol 4-phosphate (1-16:1, 2-16:1) -> phosphate + 1-phosphatidyl-1D-myo-inositol (1-16:1, 2-16:1)  (Golgi membrane)
   Genes: YKL212W [Seq_4857]
   Evidence: PMID 22345606

103. PI 3-P phosphatase (1-18:0, 2-16:1), Golgi membrane (r_3138), EC 3.1.3.-
   H2O + 1-phosphatidyl-1D-myo-inositol 3-phosphate (1-18:0, 2-16:1) -> phosphate + 1-phosphatidyl-1D-myo-inositol (1-18:0, 2-16:1)  (Golgi membrane)
   Genes: YKL212W [Seq_4857]
   Evidence: PMID 22345606

104. phosphatidylinositol 4-kinase (1-18:0, 2-16:1), Golgi membrane (r_2838), EC 2.7.1.67
   ATP + 1-phosphatidyl-1D-myo-inositol (1-18:0, 2-16:1) -> H+ + ADP + 1-phosphatidyl-1D-myo-inositol 4-phosphate (1-18:0, 2-16:1)  (Golgi membrane)
   Genes: YDR373W [Seq_1097] and YNL267W [Seq_5533]
   Evidence: PMID 22345606

105. PI 4-P phosphatase (1-18:0, 2-16:1), Golgi membrane (r_3170), EC 3.1.3.-
   H2O + 1-phosphatidyl-1D-myo-inositol 4-phosphate (1-18:0, 2-16:1) -> phosphate + 1-phosphatidyl-1D-myo-inositol (1-18:0, 2-16:1)  (Golgi membrane)
   Genes: YKL212W [Seq_4857]
   Evidence: PMID 22345606

106. PI 3-P phosphatase (1-18:1, 2-16:1), Golgi membrane (r_3139), EC 3.1.3.-
   H2O + 1-phosphatidyl-1D-myo-inositol 3-phosphate (1-18:1, 2-16:1) -> phosphate + 1-phosphatidyl-1D-myo-inositol (1-18:1, 2-16:1)  (Golgi membrane)
   Genes: YKL212W [Seq_4857]
   Evidence: PMID 22345606

107. phosphatidylinositol 4-kinase (1-18:1, 2-16:1), Golgi membrane (r_2839), EC 2.7.1.67
   ATP + 1-phosphatidyl-1D-myo-inositol (1-18:1, 2-16:1) -> H+ + ADP + 1-phosphatidyl-1D-myo-inositol 4-phosphate (1-18:1, 2-16:1)  (Golgi membrane)
   Genes: YDR373W [Seq_1097] and YNL267W [Seq_5533]
   Evidence: PMID 22345606

108. PI 4-P phosphatase (1-18:1, 2-16:1), Golgi membrane (r_3171), EC 3.1.3.-
   H2O + 1-phosphatidyl-1D-myo-inositol 4-phosphate (1-18:1, 2-16:1) -> phosphate + 1-phosphatidyl-1D-myo-inositol (1-18:1, 2-16:1)  (Golgi membrane)
   Genes: YKL212W [Seq_4857]
   Evidence: PMID 22345606

109. PI 3-P phosphatase (1-16:0, 2-18:1), Golgi membrane (r_3140), EC 3.1.3.-
   H2O + 1-phosphatidyl-1D-myo-inositol 3-phosphate (1-16:0, 2-18:1) -> phosphate + 1-phosphatidyl-1D-myo-inositol (1-16:0, 2-18:1)  (Golgi membrane)
   Genes: YKL212W [Seq_4857]
   Evidence: PMID 22345606

110. phosphatidylinositol 4-kinase (1-16:0, 2-18:1), Golgi membrane (r_2840), EC 2.7.1.67
   ATP + 1-phosphatidyl-1D-myo-inositol (1-16:0, 2-18:1) -> H+ + ADP + 1-phosphatidyl-1D-myo-inositol 4-phosphate (1-16:0, 2-18:1)  (Golgi membrane)
   Genes: YDR373W [Seq_1097] and YNL267W [Seq_5533]
   Evidence: PMID 22345606

111. PI 4-P phosphatase (1-16:0, 2-18:1), Golgi membrane (r_3172), EC 3.1.3.-
   H2O + 1-phosphatidyl-1D-myo-inositol 4-phosphate (1-16:0, 2-18:1) -> phosphate + 1-phosphatidyl-1D-myo-inositol (1-16:0, 2-18:1)  (Golgi membrane)
   Genes: YKL212W [Seq_4857]
   Evidence: PMID 22345606

112. PI 3-P phosphatase (1-16:1, 2-18:1), Golgi membrane (r_3141), EC 3.1.3.-
   H2O + 1-phosphatidyl-1D-myo-inositol 3-phosphate (1-16:1, 2-18:1) -> phosphate + 1-phosphatidyl-1D-myo-inositol (1-16:1, 2-18:1)  (Golgi membrane)
   Genes: YKL212W [Seq_4857]
   Evidence: PMID 22345606

113. phosphatidylinositol 4-kinase (1-16:1, 2-18:1), Golgi membrane (r_2841), EC 2.7.1.67
   ATP + 1-phosphatidyl-1D-myo-inositol (1-16:1, 2-18:1) -> H+ + ADP + 1-phosphatidyl-1D-myo-inositol 4-phosphate (1-16:1, 2-18:1)  (Golgi membrane)
   Genes: YDR373W [Seq_1097] and YNL267W [Seq_5533]
   Evidence: PMID 22345606